HDAC2 (histone deacetylase 2)
Signalling relations curated in SPIKE. Organism: Homo sapiens.

Member of: BHC (complex); HDAC1-2 (complex); HDACs (family); SIN3A complex (complex); Mi-2/NuRD (complex)
Upstream: ATR regulates (effect not stated) HDAC2 by phosphorylation. QIN [Mu 2007, PMID 17478428]
Upstream: NOS1 activates (+) HDAC2. Nitrosylation [Lukosz 2009, PMID 19737086]
Upstream: CK2 activates (+) HDAC2 by phosphorylation [Tsai 2002, PMID 12082111]
Upstream: SPHK2 inhibits (-) HDAC2 by dephosphorylation. Sphingosine kinase 2(SphK2) generates S1P, associates with histone H3 and produced
S1P that regulated (inhibits) histone acetylation by HDAC1 and HDAC2. [Hait 2009, PMID 19729656]
Upstream: S1P activates (+) HDAC2 by physical interaction [Hait 2009, PMID 19729656]
Upstream: HSF1 activates (+) HDAC2 by physical interaction [Fritah 2009, PMID 19793920]
Downstream: HDAC2 inhibits (-) H2A by mrna stability, acting on H2AZ1 [Wyrick 2009, PMID 18675384]
Downstream: HDAC2 inhibits (-) H2B by deacetylation, acting on H2BC11 [Wyrick 2009, PMID 18675384]
Downstream: HDAC2 inhibits (-) H3 by mrna stability, acting on H3C7 [Wyrick 2009, PMID 18675384]
Downstream: HDAC2 inhibits (-) H4 by deacetylation, acting on H4C15 [Wyrick 2009, PMID 18675384]
Downstream: HDAC2 activates (+) STAT3 by deacetylation [Yuan 2005, PMID 15653507]
Interacts with: DAXX (Y2H) [PMID 17145710]; HDAC1 (IP) [PMID 11564889, 16713569]; SIN3A [PMID 9150134]; GFI1 (IP) [PMID 12874834]; SP1 (IP) [PMID 16713569]; SMARCE1 (Y2H) [PMID 17145710]; SMARCC2 (Y2H) [PMID 17145710]; SMARCA4 (Y2H) [PMID 17145710]; SUV39H1 (Y2H) [PMID 17145710]; MYBL2 (IP) [PMID 17159899]; CIAO1 (Y2H) [PMID 17145710]; SAP30 (IP) [PMID 16713569]; KMT2A [PMID 12829790]; HCFC1 (Y2H) [PMID 17145710]; MBD1 (Y2H) [PMID 17145710]; BRMS1 (Y2H) [PMID 17145710]; GFI1B (IP) [PMID 12874834]; SPEN (IP) [PMID 16713569]; CHD4 (IP) [PMID 10545197]; IKBKE (Y2H) [PMID 17145710]; ZBTB16 [PMID 15467736]; YY1 [PMID 8917507]; RFX5 (Y2H) [PMID 17145710]; RB1 [PMID 10228159]; RBBP4 (IP) [PMID 16713569]
Interacts with: SMARCA5 [PMID 15775975]; SIN3B (Y2H) [PMID 17145710]; PTMA (IP) [PMID 16713569]; RCOR1 (Y2H) [PMID 17145710]; ARID4A (IP) [PMID 10490602]; CTBP1 (IP) [PMID 16713569]; EED (Y2H) [PMID 17145710]; PA2G4 (Y2H) [PMID 12682367, 17145710]; BCL11B [PMID 17245431]; DBP [PMID 15140983]; NPM1 (IP) [PMID 17318229]; DNMT3B [PMID 15120635]; DNMT1 (IP) [PMID 10888872]; HDAC10 (Y2H) [PMID 17145710]; BRCA1 (IP) [PMID 10220405, 16713569]; DEK (Y2H) [PMID 17145710]; CIRSR [PMID 9874765]; ATR (IP) [PMID 10545197]